VPS35 (Homo sapiens): relations recorded in Comparative Toxicogenomics Database
This database curates links between chemicals and genes. Its gene-to-gene pairs are inferred by rule, often only because both genes are linked to the same chemical, so the cited papers may not show a direct effect.

VPS35 has its expression controlled by FGF2 [PMID 37664457].
VPS35 is affected by 2,4-dibromophenyl 2,4,6-tribromophenyl ether [PMID 31675489]; 4,4'-sulfonyldiphenol [PMID 31945527, 34186270]; 5-fluorouracil [PMID 16584549]; Bisphenol B [PMID 34186270]; CGP 52608 [PMID 28238834]; FR900359 [PMID 37730182]; N(alpha)-methyl-L-tryptophan [PMID 31054353]; Resveratrol [PMID 23557933]; atrazine [PMID 22378314]; benzo[a]pyrene diol epoxide I [PMID 20018196, 26238291]; bisphenol A [PMID 32145629, 34186270, 37567409]; cadmium atom [PMID 35301059]; caffeine [PMID 35688186]; carbamazepine [PMID 25979313]; diazinon [PMID 22964155]; dicrotophos [PMID 28302478]; diuron [PMID 35967413]; doxorubicin [PMID 29803840]; ethyl methanesulfonate [PMID 23649840]; herbicide [PMID 28711546]; ivermectin [PMID 32959892]; lead(0) [PMID 19921347]; nickel atom [PMID 14575637, 23195993]; paracetamol [PMID 22230336]; sodium arsenite [PMID 30528433].
VPS35 is affected by sunitinib [PMID 31533062]; titanium dioxide [PMID 30910687]; trichostatin A [PMID 14575637]; valproic acid [PMID 25979313]; vorinostat [PMID 27188386].
VPS35 is in a complex with RORA.